Sucrose
Mesocricetus auratus, Comparative Toxicogenomics Database, MeSH D013395

Interactions in context:
- Oligosaccharides inhibits the reaction [[Sucrose co-treated with Dietary Fats] results in increased expression of ALT protein] (PMID 31181236)
- [Sucrose co-treated with Dietary Fats] results in increased expression of ALT protein (PMID 31181236)
- Oligosaccharides inhibits the reaction [[Sucrose co-treated with Dietary Fats] results in decreased secretion of INS protein] (PMID 31181236)
- [Sucrose co-treated with Dietary Fats] results in decreased secretion of INS protein (PMID 31181236)

Effects on cell and tissue processes:
- Oligosaccharides inhibits the reaction [[Sucrose co-treated with Dietary Fats] results in increased cholesterol biosynthetic process], in Serum (PMID 31181236)
- [Sucrose co-treated with Dietary Fats] results in increased cholesterol biosynthetic process, in Serum (PMID 31181236)
- Oligosaccharides inhibits the reaction [[Sucrose co-treated with Dietary Fats] results in increased lipid biosynthetic process], in Liver (PMID 31181236)
- [Sucrose co-treated with Dietary Fats] results in increased lipid biosynthetic process, in Liver (PMID 31181236)
- Oligosaccharides inhibits the reaction [[Sucrose co-treated with Dietary Fats] results in increased triglyceride biosynthetic process], in Serum (PMID 31181236)
- [Sucrose co-treated with Dietary Fats] results in increased triglyceride biosynthetic process, in Serum (PMID 31181236)
